One subsystem of Dias2019 - GSM model of S. pneumoniae R6 (BioModels BIOMD0000001090), a genome-scale metabolic model of Streptococcus pneumoniae R6: 17 reactions and 12 genes.

- (2R,3S)-3-Isopropylmalate + NAD+ → NADH + (2S)-2-Isopropyl-3-oxosuccinate + H+ in the cytoplasmic. (2R,3S)-3-Isopropylmalate+NAD+=>(2S)-2-Isopropyl-3-oxosuccinate+NADH+H+ (EC 1.1.1.85), encoded by leuB [spr1135].
- (2S)-2-Isopropyl-3-oxosuccinate → 4-Methyl-2-oxopentanoate + CO2 in the cytoplasmic. (2S)-2-Isopropyl-3-oxosuccinate=>4-Methyl-2-oxopentanoate+CO2 (EC 1.1.1.85), encoded by leuB [spr1135] or spr1140.
- 4-Methyl-2-oxopentanoate + L-Glutamate → 2-Oxoglutarate + L-Leucine in the cytoplasmic. 4-Methyl-2-oxopentanoate+L-Glutamate=>L-Leucine+2-Oxoglutarate (EC 2.6.1.42, 2.6.1.6), encoded by ilvE [spr0758].
- 2-Oxoglutarate + L-Phenylalanine ⇌ Phenylpyruvate + L-Glutamate in the cytoplasmic. L-Phenylalanine+2-Oxoglutarate<=>Phenylpyruvate+L-Glutamate (EC 2.6.1.1, 2.6.1.5, 2.6.1.57, 2.6.1.9), encoded by aspC [spr0035] or spr1404 or aspB [spr1399].
- (S)-3-Methyl-2-oxopentanoic acid + L-Glutamate → 2-Oxoglutarate + L-Isoleucine in the cytoplasmic. (S)-3-Methyl-2-oxopentanoicacid+L-Glutamate=>L-Isoleucine+2-Oxoglutarate (EC 2.6.1.42), encoded by ilvE [spr0758].
- Oxaloacetate + L-Glutamate → 2-Oxoglutarate + L-Aspartate in the cytoplasmic. Oxaloacetate+L-Glutamate=>L-Aspartate+2-Oxoglutarate (EC 2.6.1.1), encoded by spr1404 or aspC [spr0035] or aspB [spr1399].
- L-Aspartate + ATP → 4-Phospho-L-aspartate + ADP in the cytoplasmic. ATP+L-Aspartate=>ADP+4-Phospho-L-aspartate (EC 2.7.2.4), encoded by lysC [spr0374].
- H+ + 4-Phospho-L-aspartate + NADPH → NADP+ + L-Aspartate 4-semialdehyde + Orthophosphate in the cytoplasmic. 4-Phospho-L-aspartate+NADPH+H+=>L-Aspartate4-semialdehyde+Orthophosphate+NADP+ (EC 1.2.1.11), encoded by asd [spr0918].
- 3-Methyl-2-oxobutanoic acid + L-Glutamate → L-Valine + 2-Oxoglutarate in the cytoplasmic. 3-Methyl-2-oxobutanoicacid+L-Glutamate=>L-Valine+2-Oxoglutarate (EC 2.6.1.42, 2.6.1.6), encoded by ilvE [spr0758].
- NADP+ + (R)-2,3-Dihydroxy-3-methylpentanoate ⇌ H+ + NADPH + (R)-3-Hydroxy-3-methyl-2-oxopentanoate in the cytoplasmic. (R)-2,3-Dihydroxy-3-methylpentanoate+NADP+<=>(R)-3-Hydroxy-3-methyl-2-oxopentanoate+NADPH+H+ (EC 1.1.1.86), encoded by ilvC [spr0403].
- (S)-2-Aceto-2-hydroxybutanoate ⇌ (R)-3-Hydroxy-3-methyl-2-oxopentanoate in the cytoplasmic. (S)-2-Aceto-2-hydroxybutanoate<=>(R)-3-Hydroxy-3-methyl-2-oxopentanoate (EC 1.1.1.86, 5.4.99.3), encoded by ilvC [spr0403].
- (R)-2,3-Dihydroxy-3-methylpentanoate → H2O + (S)-3-Methyl-2-oxopentanoic acid in the cytoplasmic. (R)-2,3-Dihydroxy-3-methylpentanoate=>(S)-3-Methyl-2-oxopentanoicacid+H2O (EC 4.2.1.9), encoded by ilvD [spr1935].
- Pyruvate + 2-Oxobutanoate → (S)-2-Aceto-2-hydroxybutanoate + CO2 in the cytoplasmic. Pyruvate+2-Oxobutanoate=>(S)-2-Aceto-2-hydroxybutanoate+CO2 (EC 2.2.1.6), encoded by ilvB [spr0401] and ilvH [spr0402].
- 2 Pyruvate → (S)-2-Acetolactate + CO2 in the cytoplasmic. 2Pyruvate=>(S)-2-Acetolactate+CO2 (EC 2.2.1.6), encoded by ilvB [spr0401] and ilvH [spr0402].
- (S)-2-Acetolactate → 3-Hydroxy-3-methyl-2-oxobutanoic acid in the cytoplasmic. (S)-2-Acetolactate=>3-Hydroxy-3-methyl-2-oxobutanoicacid (EC 1.1.1.86, 5.4.99.3), encoded by ilvC [spr0403].
- 3-Hydroxy-3-methyl-2-oxobutanoic acid + H+ + NADPH → NADP+ + (R)-2,3-Dihydroxy-3-methylbutanoate in the cytoplasmic. 3-Hydroxy-3-methyl-2-oxobutanoicacid+NADPH+H+=>(R)-2,3-Dihydroxy-3-methylbutanoate+NADP+ (EC 1.1.1.86), encoded by ilvC [spr0403].
- (R)-2,3-Dihydroxy-3-methylbutanoate → H2O + 3-Methyl-2-oxobutanoic acid in the cytoplasmic. (R)-2,3-Dihydroxy-3-methylbutanoate=>3-Methyl-2-oxobutanoicacid+H2O (EC 4.2.1.9), encoded by ilvD [spr1935].

Genes: leuB, spr1140, ilvC, lysC, ilvD, asd, ilvE, spr1404, aspC, aspB, ilvB, ilvH

Subsystem: 2-Oxocarboxylic acid metabolism